A drug

Properties
  Formula: C9H9Cl2N3O
  Exact mass: 245.0123
  Mol weight: 246.09

Efficacy
  Antihypertensive, alpha2-Adrenergic receptor agonist

Targets
  ADRA2A

Pathways of the targets
  cGMP-PKG signaling pathway (hsa04022)
  Neuroactive ligand-receptor interaction (hsa04080)

Metabolism
  Enzyme: CYP3A4, CYP3A5

Class
  Cardiovascular agent
  DG01738  Centrally-acting antiadrenergic
  DG01456  Adrenergic receptor agonist
  DG01450  alpha-Adrenergic receptor agonist
  DG01449  alpha2-Adrenergic receptor agonist
  Metabolizing enzyme substrate
  DG01633  CYP3A/CYP3A4 substrate
  DG02913  CYP3A4 substrate
  DG02925  CYP3A5 substrate

This drug is Guanfacine (INN).
KEGG drug D08031
Also called: Estulic (TN)

Classification
  Anatomical Therapeutic Chemical (ATC) classification > C CARDIOVASCULAR SYSTEM > C02 ANTIHYPERTENSIVES > C02A ANTIADRENERGIC AGENTS, CENTRALLY ACTING > C02AC Imidazoline receptor agonists > C02AC02 Guanfacine
  Drug groups > Cardiovascular agent > DG01738  Centrally-acting antiadrenergic > DG00250  Guanfacine
  Drug groups > Cardiovascular agent > DG01456  Adrenergic receptor agonist > DG01450  alpha-Adrenergic receptor agonist > DG01449  alpha2-Adrenergic receptor agonist > DG00250  Guanfacine
  Drug groups > Metabolizing enzyme substrate > DG01633  CYP3A/CYP3A4 substrate > DG02913  CYP3A4 substrate > DG00250  Guanfacine
  Drug groups > Metabolizing enzyme substrate > DG02925  CYP3A5 substrate > DG00250  Guanfacine
  Target-based classification of drugs > G Protein-coupled receptors > Rhodopsin family > Adrenaline > ADRA2A
  Drug metabolizing enzymes and transporters [br08309.html] > Drug metabolizing enzymes

Comment
  Guanidine derivative
  Same as: C07037
  ATC code: C02AC02
  Chemical structure group: DG00250
  Product (DG00250): D00606<JP/US>

Cross-references
  CAS: 29110-47-2
  PubChem: 96024724
  LigandBox: D08031
  NIKKAJI: J21.225C
